2alpha-hydroxytaxusin (cpd33793) in ModelSEED biochemistry

formula C28H40O9, charge 0, mass 520.619; SMILES C=C1[C@@H](OC(C)=O)CC[C@@]2(C)[C@@H](OC(C)=O)[C@H](OC(C)=O)C3=C(C)[C@@H](OC(C)=O)C[C@@H]([C@@H](O)[C@H]12)C3(C)C; InChIKey SCJZVZRWMAAWIK-IMWBZJKQSA-N

MetaCyc CPD-14478

Formed in:
- O2 + Reduced flavin + Taxusin <=> H2O + H+ + Flavin + 2alpha-hydroxytaxusin (rxn44764)
Consumed in:
- O2 + Reduced flavin + 2alpha-hydroxytaxusin <=> H2O + H+ + Flavin + 2alpha, 7beta-dihydroxytaxusin (rxn41246, EC 1.14.13.147)